microRNA: hsa-miR-506-5p
Species: Homo sapiens
Database: miRTarBase
Content: experimentally tested microRNA to target interactions; genes are those of the organism named

Repressed targets with strong evidence (3):
- CTNNB1 (catenin beta 1): Western blot; PMID 28217977
- IQGAP1 (IQ motif containing GTPase activating protein 1): Luciferase reporter assay, qRT-PCR, Western blot; PMID 26398880
- MTDH (metadherin): Luciferase reporter assay, Western blot (site AAUACAUUUUUUUACUGCCUUAA, AAUACAUUUUUUUACAUGUACAA); PMID 27602115

Weak evidence from HITS-CLIP, PMID 19536157 (4):
VCAM1, PPIP5K2, CENPO, KCNN1

Weak evidence from HITS-CLIP, PMID 23313552 (4):
DCAF16, LDLR, SMNDC1, TOPBP1

Weak evidence from HITS-CLIP, PMID 23706177 (1):
- ZNF611 (zinc finger protein 611)

Weak evidence from HITS-CLIP, PMID 23824327 (9):
- DDR2 (discoidin domain receptor tyrosine kinase 2)
- TYW3 (tRNA-yW synthesizing protein 3 homolog)
- PLSCR1 (phospholipid scramblase 1)
- LILRA2 (leukocyte immunoglobulin like receptor A2)
- HAUS5 (HAUS augmin like complex subunit 5)
- SPTLC3 (serine palmitoyltransferase long chain base subunit 3)
- BROX (BRO1 domain and CAAX motif containing)
- WDR13 (WD repeat domain 13)
- CCN4 (cellular communication network factor 4)

Weak evidence from HITS-CLIP, PMID 27418678 (2):
- MX2 (MX dynamin like GTPase 2)
- MTHFD1 (methylenetetrahydrofolate dehydrogenase, cyclohydrolase and formyltetrahydrofolate synthetase 1)

Weak evidence from PAR-CLIP, PMID 20371350 (9):
TMC5 SLFN11 NPTX1 ZBTB33 LHX6 PRNP SERTAD3 SFT2D2 UBXN2B

Weak evidence from PAR-CLIP, PMID 21572407 (8):
BAZ2B, CCDC6, KLF13, PAFAH1B2, RPF2, SERTM1, UTP14C, ZBTB18

Weak evidence from PAR-CLIP, PMID 22012620 (5):
- MRPS10 (mitochondrial ribosomal protein S10)
- RORA (RAR related orphan receptor A)
- SHISA6 (shisa family member 6)
- SLC16A1 (solute carrier family 16 member 1)
- TFEC (transcription factor EC)

Weak evidence from PAR-CLIP, PMID 22291592 (2):
IKZF2, DNAJC27

Weak evidence from PAR-CLIP, PMID 23446348 (16):
AGO2, BTBD19, CHST6, DNAJC10, DYNLT1, EN2, ENPP6, FAM241A, FGF2, GPR137C, LDHD, RAB32, RPL23A, SLC38A1, SOD2, SULT1B1

Weak evidence from PAR-CLIP, PMID 23592263 (16):
- CYP4A11 (cytochrome P450 family 4 subfamily A member 11)
- TBL1XR1 (TBL1X/Y related 1)
- SLC20A1 (solute carrier family 20 member 1)
- FTSJ3 (FtsJ RNA 2'-O-methyltransferase 3)
- EIF5AL1 (eukaryotic translation initiation factor 5A like 1)
- XRCC6 (X-ray repair cross complementing 6)
- LONRF1 (LON peptidase N-terminal domain and ring finger 1)
- SLC16A7 (solute carrier family 16 member 7)
- SGPL1 (sphingosine-1-phosphate lyase 1)
- RGL2 (ral guanine nucleotide dissociation stimulator like 2)
- CYP4A22 (cytochrome P450 family 4 subfamily A member 22)
- LINC00598 (long independently transcribed non-coding RNA 598)
- ZXDB (zinc finger X-linked duplicated B)
- STMN1 (stathmin 1)
- RAPGEF1 (Rap guanine nucleotide exchange factor 1)
- OLIG3 (oligodendrocyte transcription factor 3)

Weak evidence from PAR-CLIP, PMID 23708386 (1):
DMAC2L

Weak evidence from PAR-CLIP, PMID 26701625 (8):
INAFM1 TOB2 RTL10 CDCP1 HMGA2 MPP2 TPM3 CDKN1A

Weak evidence from PAR-CLIP, PMID 27292025 (4):
CADPS2 GPR63 PDCD1 TPRA1
